Insulin signaling pathway
β-Adrenergic Receptor and Insulin Resistance in the Heart. Supachoke Mangmool, et al. Biomol Ther (Seoul). 2017 Jan;25(1):44-56. PMC5207462, F2

Insulin signaling pathway. Upon binding of insulin to its receptor, a cascade of intracellular events in the cells is initiated. The activated insulin receptor phosphorylates and activates substrate proteins such as Shc and IRS. Phosphorylation of Shc promotes the formation of Shc/Grb-2/SOS complex which stimulates MAP kinase pathway, resulting in mitogenesis, cell growth, and differentiation. Phosphorylated IRS proteins interact with many other signaling proteins including Grb-2 and PI3K, and change cellular function. PI3K catalyzes the formation of PIP3 which, in turn, activates Akt and aPKC, and controls many aspects of insulin action, including protein synthesis, glycogen synthesis, and glucose transport via the translocation of GLUT4 to the plasma membrane. Glucose that enters the cells is rapidly phosphorylated by hexokinase enzymes to generate glucose-6-phosphate (G-6-P), and is subsequently utilized for metabolism and/or stored in the cells as glycogen or TG.

Automatic matches of the figure's words to Homo sapiens gene names (unchecked): GRB2, PI3, PDK1
Automatic matches of the figure's words to Mus musculus gene names (unchecked): Grb2, Pdk1, ras
